Automatic matches of the figure's words to Homo sapiens gene names (unchecked): CETP, LDLR, PCSK9, NPC1L1, ACAT2, ABCG8, ABCG5

Caption: The intestinal enterocyte is a gatekeeper of cholesterol balance with two opposing pathways delivering cholesterol from opposite sides of this polarized cell. First, the cholesterol absorption pathway is initiated by NPC1L1-dependent delivery of dietary and biliary cholesterol to the ER, where it is packaged into nascent chylomicron particles for delivery into the lymphatics. Directly opposing the absorptive pathway, TICE flux is driven by the delivery of liver-derived apoB-containing lipoproteins that are taken up by the LDL receptor and likely other receptors. Once internalized these lipoproteins are trafficked through endosomal and lysosomal compartments, and ultimately effluxed from the apical membrane through ABCG5/ABCG8, ABCB1a/b, and likely other transporter. A portion of this newly effluxed cholesterol can be excreted into the feces. Collectively, these two opposing influx pathways (absorption and TICE) along with endogenous cholesterol synthesis comprise the total enterocyte cholesterol pool. Abbreviations used: ABCB1a/b = ATP-binding cassette transporter 1a/b; ABCG5/G8 = ATP-binding cassette transporters G5 and G8; apoB = apolipoprotein B; ER = endoplasmic reticulum; LDLR = low density lipoprotein receptor; NPC1L1 = Niemann-Pick C1-like 1; TICE = transintestinal cholesterol excretion; ? = unknown receptor mediating the uptake of TICE lipoproteins.
Paper: A New Model of Reverse Cholesterol Transport: EnTICEing Strategies to Stimulate Intestinal Cholesterol Excretion. Ryan E. Temel, et al. Trends Pharmacol Sci. ;36(7):440-451. PMC4485953, Figure 2
Pathway figure: New Model of Reverse Cholesterol Transport: EnTICEing Strategies to Stimulate Intestinal Cholesterol Excretion
